INTS7 (Homo sapiens): relations recorded in Comparative Toxicogenomics Database
Gene-to-gene relations here were derived automatically, often by joining two papers through a shared chemical. They need not mean that one gene acts on the other.

INTS7 has its expression controlled by NOG [PMID 27188386].
INTS7 is affected by 17beta-estradiol [PMID 19167446, 20823114]; 2,3,7,8-tetrachlorodibenzodioxine [PMID 21570461, 22298810, 22574217]; Lactic Acid [PMID 30851411]; N(alpha)-methyl-L-tryptophan [PMID 31054353]; Resveratrol [PMID 19167446]; all-trans-retinoic acid [PMID 33167477]; benzo[a]pyrene diol epoxide I [PMID 26238291]; benzo[e]pyrene [PMID 30157460]; bucladesine [PMID 20823114]; caffeine [PMID 35688186]; coumestrol [PMID 19167446]; cyclosporin A [PMID 25562108]; dorsomorphin [PMID 27188386]; doxorubicin [PMID 29803840]; formaldehyde [PMID 23649840]; ivermectin [PMID 32959892]; medroxyprogesterone acetate [PMID 20823114]; methapyrilene [PMID 30157460]; methylmercury chloride [PMID 28001369]; nickel atom [PMID 23195993]; paracetamol [PMID 22230336, 33387578]; perfluorohexanesulfonic acid [PMID 25812627]; perfluorononanoic acid [PMID 25812627]; perfluorooctane-1-sulfonic acid [PMID 25812627]; perfluorooctanoic acid [PMID 25812627].
INTS7 is affected by tert-butyl hydroperoxide [PMID 29432895]; valproic acid [PMID 23179753, 24935251, 25979313, 26272509, 27188386, 28001369 and 1 more]; vorinostat [PMID 27188386].